Caption: Substances regulating various growth stages of ginseng. Solid lines with arrows indicate regulatory relationships between them. Dashed lines with arrows indicate potential direct or indirect regulatory pathways between them. Dashed boxes represent the regulatory mechanisms of GA promoting plant germination that have been elucidated, which may also operate in ginseng
Paper: Transcriptomic and Metabolomic Research on the Germination Process of Panax ginseng Overwintering Buds. Ranqi Li, et al. Plants (Basel). 2024 Apr;13(7). PMC11013764, F9
Pathway figure: Substances regulating various growth stages of ginseng
